NBR2 (Homo sapiens): relations recorded in Comparative Toxicogenomics Database
This database curates links between chemicals and genes. Its gene-to-gene pairs are inferred by rule, often only because both genes are linked to the same chemical, so the cited papers may not show a direct effect.

NBR2 has its expression controlled by NOG [PMID 27188386].
NBR2 is affected by CGP 52608 [PMID 28238834]; Copper [PMID 20971185]; Lactic Acid [PMID 30851411]; aristolochic acid A [PMID 33212167]; avobenzone [PMID 31016361]; benzo[a]pyrene [PMID 26238291]; cyclosporin A [PMID 27989131]; disodium selenite [PMID 18175754]; dorsomorphin [PMID 27188386]; hydrogen peroxide [PMID 20044591]; hydroquinone [PMID 31256213]; leflunomide [PMID 28988120]; levonorgestrel [PMID 19074003]; nickel atom [PMID 24768652, 25583101]; sodium arsenite [PMID 28595984, 34032870]; sunitinib [PMID 31533062]; testosterone undecanoate [PMID 19074003]; valproic acid [PMID 23179753, 26272509, 27188386, 29154799].
NBR2 is in a complex with RORA.